Organism: Mus musculus

Receptors in cell-cell communication lists:
1. Ifnar2 (Interferon alpha/beta receptor 2): listed by Cain 2020, Yuzwa 2016
2. Ifnar1 (Interferon alpha/beta receptor 1): listed by Cain 2020
3. Ifnar1+Ifnar2: listed by CellChatDB v2; IFN-I signalling; secreted signaling; KEGG: mmu04060

Ligand: Ifna5
Protein name: Interferon alpha-5